Reaction: 3 diphosphate + all-trans-heptaprenyl diphosphate = (2E,6E,10E)-geranylgeranyl diphosphate + 3 isopentenyl diphosphate
Mass and charge balanced.
Compounds:
- diphosphate (MNXM11; chebi:33019), HO7P2, charge -3, SMILES [H]OP(=O)([O-])OP(=O)([O-])[O-]
- all-trans-heptaprenyl diphosphate (MNXM731634; chebi:58206), C35H57O7P2, charge -3, SMILES CC(C)=CCC/C(C)=C/CC/C(C)=C/CC/C(C)=C/CC/C(C)=C/CC/C(C)=C/CC/C(C)=C/COP(=O)([O-])OP(=O)([O-])[O-]
- (2E,6E,10E)-geranylgeranyl diphosphate (MNXM728266; chebi:58756), C20H33O7P2, charge -3, SMILES CC(C)=CCC/C(C)=C/CC/C(C)=C/CC/C(C)=C/COP(=O)([O-])OP(=O)([O-])[O-]
- isopentenyl diphosphate (MNXM83; chebi:128769), C5H9O7P2, charge -3, SMILES C=C(C)CCOP(=O)([O-])OP(=O)([O-])[O-]

The same reaction in each source database:
- MetaCyc: geranylgeranyl diphosphate + 3 3-methylbut-3-en-1-yl diphosphate => all-trans-heptaprenyl diphosphate + 3 diphosphate
- Rhea: 3 isopentenyl diphosphate + (2E,6E,10E)-geranylgeranyl diphosphate = all-trans-heptaprenyl diphosphate + 3 diphosphate
- ModelSEED: 3 Isopentenyldiphosphate + Geranylgeranyl diphosphate = 3 PPi + 3 H+ + all-trans-Heptaprenyl diphosphate

Names: RXN-11458.c
EC numbers: 2.5.1; 2.5.1.-
Source identifiers: MetaCyc RXN-11458, Rhea 33215, ModelSEED rxn21842
MetaNetX MNXR116958
